(Gal)4 (GalNAc)1 (Glc)1 (GlcNAc)3 (LFuc)1 (Cer)1
KEGG glycan G04275

Properties:
- Mass: 1769.6 (Cer)
- Composition: (Gal)4 (GalNAc)1 (Glc)1 (GlcNAc)3 (LFuc)1 (Cer)1

Classification:
- Glycan epitopes [br08111.html]

Cross-references:
- CCSD
- GlyTouCan: G60109PL
- JCGGDB: JCGG-STR021028
- GlycoEpitope: EP0257
